Causal activity model. Organism: Mus musculus.

1. activity of Pon3 [PMID 32079677]
   part of: biological_process [PMID 32079677]
   is causally upstream of, negative effect (-) step 2 (sodium channel complex sodium ion transmembrane transporter activity) [PMID 32079677]

2. sodium ion transmembrane transporter activity, enabled by sodium channel complex (made of Scnn1a, Scnn1b, Scnn1g) [PMID 10232677, PMID 32079677]
   part of: sodium ion transport [PMID 10232677, PMID 32079677]

3. biological process
   is causally upstream of, negative effect (-) step 4 (sodium ion transport) [PMID 32079677]

4. sodium ion transport
   occurs in: plasma membrane (part of kidney cortex collecting duct epithelial cell (part of cortical collecting duct (part of metanephros))) [PMID 10232677, PMID 32079677]

Gene products: Pon3, Scnn1a, Scnn1b, Scnn1g

Model: Sodium transport in kidney